PLC (Phospholipase C enzymes)
Signalling relations curated in SPIKE. Organism: Homo sapiens.
a class of enzymes that cleave phospholipids just before the phosphate group 

- Family with members: PLCE1, PLCH2, PLCH1, PLCZ1, PLC-beta, PLC-delta, PLC-gamma
- Upstream: EGFR activates (+) PLC [Krawczyk 2011, PMID 21918248] [Telting 1999, PMID 10350617] [Disatnik 1994, PMID 8290562]
- Upstream: G-proteins activates (+) PLC by physical interaction [Han 2011, PMID 21693623]
- Downstream: PLC activates (+) DAG [Fukami 2010, PMID 20553968]
- Downstream: PLC activates (+) IP3 [Wang 2003, PMID 12791979]